Proposed biosynthetic pathway for cylindrospermopsin (see text for detail)
Characterization of the Gene Cluster Responsible for Cylindrospermopsin Biosynthesis . Troco Kaan Mihali, et al. Appl Environ Microbiol. 2008 Feb;74(3):716-722. PMC2227734, F1
